Pathway figure: Dual role of TREM2 in HCC
Paper: Mechanisms of TREM2 mediated immunosuppression and regulation of cancer progression. Xia Lei, et al. Front Oncol. 2024;14(NA). PMC11079285, F4
Possible Homo sapiens genes, matched automatically to the figure's text: AKT1, AKT2, AKT3, PIK3CA, PIK3CB, PIK3CD, PIK3CG, PIK3R3, PIK3R4, PIK3R5, PIK3R6, PIK3R1, PIK3R2, VPS54, TTC23, HYCC1, TLR1, TLR2, TLR3, TLR4, TLR5, TLR6, TLR7, TLR8, TLR9, TLR10, VEGFA, VEGFB, VEGFC, VEGFD, PGF, TREM2

Caption: Dual role of TREM2 in HCC. (A) Highly expressed TREM2 inhibits tumor progression and inflammatory response through inhibition of the PI3K/Akt signaling pathway and TLR. (B) TREM2+ LAM-like promotes cancer progression by promoting tumor angiogenesis and suppressing anti-tumor immune responses, and knockdown of TREM2 inhibits Tumor progression
